# HUB1 (histone mono-ubiquitination 1)

Organism: Arabidopsis thaliana
Source: UbiBrowser, known E3 ligase substrates

E3 family: RING

Substrates (1):
- H2B: PMID 22199232
